MNXR141842: R_ascorbate_acceptor_oxidoreductase

Reaction: Ascorbate radical = L-ascorbate
Not balanced or not checked.
EC numbers: 1.14.-.-

The same reaction in each source database:
- ModelSEED rxn00447 (R_ascorbate_acceptor_oxidoreductase; R_R00645_c): L-Ascorbate = 2 H+ + Ascorbate radical
